Organism: Escherichia coli K-12 MG1655
Source: EcoCyc 27.1

Steps:
1. oleate + coenzyme A + ATP => oleoyl-CoA + AMP + diphosphate (EC 6.2.1.3)
   no enzyme is linked to this step in the database
2. oleoyl-CoA + an oxidized electron-transfer flavoprotein + H+ => (2E,9Z)-octadecenoyl-CoA + a reduced electron-transfer flavoprotein (EC 1.3.8.8)
   enzyme: acyl-CoA dehydrogenase, encoded by fadE (b0221); evidence: experimental, PMID 12057976, 334745
3. (2E,9Z)-octadecenoyl-CoA + H2O <=> (S)-3-hydroxy-(9Z)-octadecenoyl-CoA (EC 4.2.1.17)
   enzyme: enoyl-CoA hydratase, encoded by fadJ (b2341); evidence: computational, experimental, PMID 12535077
   enzyme: enoyl-CoA hydratase, encoded by fadB (b3846); inhibited by tris-hydrochloride, iodoacetamide; evidence: experimental, PMID 12535077
4. NAD+ + (S)-3-hydroxy-(9Z)-octadecenoyl-CoA => NADH + H+ + 3-oxo-(9Z)-octadecenoyl-CoA (EC 1.1.1.35)
   enzyme: 3-hydroxyacyl-CoA dehydrogenase, encoded by fadJ (b2341); evidence: computational, experimental, PMID 12535077
   enzyme: 3-hydroxyacyl-CoA dehydrogenase, encoded by fadB (b3846); inhibited by tris-hydrochloride, iodoacetamide; evidence: experimental, PMID 12535077
5. 3-oxo-(9Z)-octadecenoyl-CoA + coenzyme A => (7Z)-hexadecenoyl-CoA + acetyl-CoA (EC 2.3.1.16)
   enzyme: acetyl-CoA C-acyltransferase, encoded by fadI (b2342); evidence: computational, experimental, PMID 12535077
   enzyme: 3-ketoacyl-CoA thiolase, encoded by fadA (b3845); inhibited by iodoacetamide, tris, N-ethylmaleimide; evidence: experimental, PMID 12535077
6. (7Z)-hexadecenoyl-CoA + an oxidized electron-transfer flavoprotein + H+ => (2E,7Z)-hexadecenoyl-CoA + a reduced electron-transfer flavoprotein (EC 1.3.8.8)
   enzyme: acyl-CoA dehydrogenase, encoded by fadE (b0221); evidence: experimental, PMID 12057976
7. (2E,7Z)-hexadecenoyl-CoA + H2O <=> (S)-3-hydroxy-(7Z)-hexadecenoyl-CoA (EC 4.2.1.17)
   enzyme: enoyl-CoA hydratase, encoded by fadB (b3846); inhibited by tris-hydrochloride, iodoacetamide; evidence: experimental, PMID 12535077
   enzyme: enoyl-CoA hydratase, encoded by fadJ (b2341); evidence: computational, experimental, PMID 12535077
8. (S)-3-hydroxy-(7Z)-hexadecenoyl-CoA + NAD+ => 3-oxo-(7Z)-hexadecenoyl-CoA + NADH + H+ (EC 1.1.1.35)
   enzyme: 3-hydroxyacyl-CoA dehydrogenase, encoded by fadJ (b2341); evidence: computational, experimental, PMID 12535077
   enzyme: 3-hydroxyacyl-CoA dehydrogenase, encoded by fadB (b3846); inhibited by iodoacetamide, tris-hydrochloride; evidence: experimental, PMID 12535077
9. 3-oxo-(7Z)-hexadecenoyl-CoA + coenzyme A => (5Z)-tetradecenoyl-CoA + acetyl-CoA (EC 2.3.1.16)
   enzyme: acetyl-CoA C-acyltransferase, encoded by fadI (b2342); evidence: computational, experimental, PMID 12535077
   enzyme: 3-ketoacyl-CoA thiolase, encoded by fadA (b3845); inhibited by iodoacetamide, N-ethylmaleimide, tris; evidence: experimental, PMID 12535077
10. (5Z)-tetradecenoyl-CoA + an oxidized electron-transfer flavoprotein + H+ => (2E,5Z)-tetradecenoyl-CoA + a reduced electron-transfer flavoprotein (EC 1.3.8.8)
   enzyme: acyl-CoA dehydrogenase, encoded by fadE (b0221); evidence: experimental, PMID 12057976
11. (2E,5Z)-tetradecenoyl-CoA + H2O <=> (S)-3-hydroxy-(5Z)-tetradecenoyl-CoA (EC 4.2.1.17)
   enzyme: enoyl-CoA hydratase, encoded by fadJ (b2341); evidence: computational, experimental, PMID 12535077
   enzyme: enoyl-CoA hydratase, encoded by fadB (b3846); inhibited by tris-hydrochloride, iodoacetamide; evidence: experimental, PMID 12535077
12. (S)-3-hydroxy-(5Z)-tetradecenoyl-CoA + NAD+ => 3-oxo-(5Z)-tetradecenoyl-CoA + NADH + H+ (EC 1.1.1.35, 1.1.1.211)
   enzyme: 3-hydroxyacyl-CoA dehydrogenase, encoded by fadJ (b2341); evidence: computational, experimental, PMID 12535077
   enzyme: 3-hydroxyacyl-CoA dehydrogenase, encoded by fadB (b3846); evidence: experimental, PMID 14707139, 12535077. Note: Experimental work reported by [PMID 14707139] was conducted using E. coli strain B.
13. 3-oxo-(5Z)-tetradecenoyl-CoA + coenzyme A <=> 3-cis-dodecenoyl-CoA + acetyl-CoA (EC 2.3.1.16)
   enzyme: 3-ketoacyl-CoA thiolase, encoded by fadA (b3845); evidence: experimental, PMID 12535077
   enzyme: acetyl-CoA C-acyltransferase, encoded by fadI (b2342); evidence: computational, experimental, PMID 12535077
14. 3-cis-dodecenoyl-CoA <=> trans-dodec-2-enoyl-CoA (EC 5.3.3.8)
   no enzyme is linked to this step in the database
15. trans-dodec-2-enoyl-CoA + H2O <=> (S)-3-hydroxydodecanoyl-CoA (EC 4.2.1.74)
   no enzyme is linked to this step in the database
16. (S)-3-hydroxydodecanoyl-CoA + NAD+ => 3-oxododecanoyl-CoA + NADH + H+ (EC 1.1.1.35, 1.1.1.211)
   no enzyme is linked to this step in the database
17. 3-oxododecanoyl-CoA + coenzyme A => decanoyl-CoA + acetyl-CoA (EC 2.3.1.16)
   no enzyme is linked to this step in the database
18. decanoyl-CoA + an oxidized electron-transfer flavoprotein + H+ => trans-dec-2-enoyl-CoA + a reduced electron-transfer flavoprotein (EC 1.3.8.7)
   no enzyme is linked to this step in the database
19. trans-dec-2-enoyl-CoA + H2O <=> (S)-3-hydroxydecanoyl-CoA (EC 4.2.1.74)
   no enzyme is linked to this step in the database
20. (S)-3-hydroxydecanoyl-CoA + NAD+ => 3-oxodecanoyl-CoA + NADH + H+ (EC 1.1.1.35)
   no enzyme is linked to this step in the database
21. 3-oxodecanoyl-CoA + coenzyme A => octanoyl-CoA + acetyl-CoA (EC 2.3.1.16)
   no enzyme is linked to this step in the database
22. octanoyl-CoA + an oxidized electron-transfer flavoprotein + H+ => trans-oct-2-enoyl-CoA + a reduced electron-transfer flavoprotein (EC 1.3.8.7)
   no enzyme is linked to this step in the database
23. trans-oct-2-enoyl-CoA + H2O <=> (3S)-3-hydroxyoctanoyl-CoA (EC 4.2.1.74)
   no enzyme is linked to this step in the database
24. (3S)-3-hydroxyoctanoyl-CoA + NAD+ => 3-oxooctanoyl-CoA + NADH + H+ (EC 1.1.1.35)
   no enzyme is linked to this step in the database
25. 3-oxooctanoyl-CoA + coenzyme A => hexanoyl-CoA + acetyl-CoA (EC 2.3.1.16)
   no enzyme is linked to this step in the database
26. hexanoyl-CoA + an oxidized electron-transfer flavoprotein + H+ => trans-hex-2-enoyl-CoA + a reduced electron-transfer flavoprotein (EC 1.3.8.7)
   no enzyme is linked to this step in the database
27. trans-hex-2-enoyl-CoA + H2O <=> (S)-3-hydroxyhexanoyl-CoA (EC 4.2.1.74)
   no enzyme is linked to this step in the database
28. (S)-3-hydroxyhexanoyl-CoA + NAD+ => 3-oxohexanoyl-CoA + NADH + H+ (EC 1.1.1.35)
   no enzyme is linked to this step in the database
29. 3-oxohexanoyl-CoA + coenzyme A <=> butanoyl-CoA + acetyl-CoA (EC 2.3.1.16, 2.3.1.9)
   no enzyme is linked to this step in the database
30. butanoyl-CoA + an oxidized electron-transfer flavoprotein + H+ <=> crotonyl-CoA + a reduced electron-transfer flavoprotein (EC 1.3.8.1)
   no enzyme is linked to this step in the database
31. H2O + crotonyl-CoA <=> (S)-3-hydroxybutanoyl-CoA (EC 4.2.1.150)
   no enzyme is linked to this step in the database
32. (S)-3-hydroxybutanoyl-CoA + NAD+ <=> acetoacetyl-CoA + NADH + H+ (EC 1.1.1.35)
   no enzyme is linked to this step in the database
33. acetoacetyl-CoA + coenzyme A <=> 2 acetyl-CoA (EC 2.3.1.16, 2.3.1.9)
   enzyme: acetyl-CoA acetyltransferase, encoded by atoB (b2224); inhibited by acetoacetyl-CoA; Km acetoacetyl-CoA 17.6 µM, coenzyme A 8 µM, acetyl-CoA 470 µM, acetyl-CoA 138.6 µM; kcat acetoacetyl-CoA 220.5 /s, acetyl-CoA 6.5 /s; evidence: experimental, PMID 9904, 27380370. Note: The enzyme was initially purified from E. coli B [PMID 236278].  Vapp in the direction of acetoacetyl-CoA cleavage is 0.85 µM per minute, while the condensation reaction is catalyzed at 38 nM per minute [PMID 9904].
34. (2E,5Z)-tetradecenoyl-CoA <=> 3-trans,5-cis-tetradecadienoyl-CoA (EC 5.3.3.8)
   enzyme: Δ3-cis-Δ2-trans-enoyl-CoA isomerase, encoded by fadB (b3846); evidence: experimental, PMID 14707139. Note: Experimental work reported by [PMID 14707139] was conducted using E. coli strain B.
   follows step 10
35. 3-trans,5-cis-tetradecadienoyl-CoA + H2O => H+ + (3E,5Z)-tetradecadienoate + coenzyme A (EC 3.1.2)
   enzyme: acyl-CoA thioesterase, encoded by tesB (b0452); evidence: experimental, PMID 18702504
   enzyme: acyl-CoA thioesterase, encoded by fadM (b0443); Km 3-trans,5-cis-tetradecadienoyl-CoA 3 µM; evidence: experimental, PMID 18576672. Note: Kinetic parameters with a variety of substrates were determined in [PMID 18576672]. Differences in activities were mainly due to different kcat values.

Genes (9): fadE, fadJ, fadB, fadI, fadA, atoB, tesB, fadM, fadD

Pathway name: oleate β-oxidation

Identifier: PWY0-1337
Pathway class: Fatty Acids Degradation
Linked pathways: (3E,5Z)-tetradecadienoate -> secreted into the growth medium
Evidence: experimental
References: PMID 35726672, 18576672

Summary:
Oleate can serve as the sole source of carbon for E. coli. Oleate is an unsaturated fatty acid and first undergoes two rounds of β-oxidation (see fatty acid β-oxidation I (generic)), producing (2E,5Z)-tetradecenoyl-CoA. The original unsaturated bond is now located in the 5 position.

While the majority of (2E,5Z)-tetradecenoyl-CoA is completely degraded to acetyl-CoA by further rounds of β-oxidation, approximately 10% of the substrate enters a side pathway due to the production of a 3,5-unsaturated fatty acid, 3-trans,5-cis-tetradecadienoyl-CoA, from the 2,5-unsaturated (2E,5Z)-tetradecenoyl-CoA by the enoyl-CoA isomerase activity of FadB. 3-trans,5-cis-tetradecadienoyl-CoA can not be further metabolized by E. coli, since the organism lacks a Δ3,5,Δ2,4-dienoyl-CoA isomerase activity. Thioesterase III liberates the CoA moiety from 3-trans,5-cis-tetradecadienoyl-CoA by hydrolysis, thus avoiding the production of a dead-end compound that traps CoA. The resulting (3E,5Z)-tetradecadienoate is secreted into the growth medium [PMID 14707139, 18576672].

Review: Clark, D.P. and Cronan, J.E., Two-Carbon Compounds and Fatty Acids as Carbon Sources, EcoSal Module 3.4.4
